Model for the activation of GbpC
Multiple Regulatory Mechanisms for the Dictyostelium Roco Protein GbpC. Arjan Kortholt, et al. J Biol Chem. 2012 Jan 20;287(4):2749-2758. PMC3268432, F6

Model for the activation of GbpC. Extracellular cAMP binds to a G-protein-coupled receptor, cAR1, that stimulates a specific G-protein and Ras. A pathway downstream of Ras activation induces transient translocation of GbpC toward the membrane, which may be caused by either activation of the GRAM domain or formation of specific lipids in the membrane (blue). The produced cGMP induces an intramolecular signaling cascade involving GEF, Roc-COR, and activation of the kinase domain (red). The third activation signal comes from LRR, which are regulating substrate specificity (green). GbpC is only active when all three independent processes occur. Active GbpC phosphorylates so far unknown substrates at the cell cortex, which is important for myosin assembly into filaments and, subsequently, chemotaxis and cell streaming.

Candidate Homo sapiens genes, from OCR of the figure and alias matching: CA1, NR1I3, SGCB, GUCY1A2, GUCY1A1, GUCY1B1, GUCY1B2, NGEF, ARHGEF2, SLC2A4RG, MYH14, MYO6, MYO10, MYO16, MYO19, MYH1, MYH10, MYH11, MYH13, MYH15, MYH16, MYH2, MYH3, MYH4, MYH6, MYH7, MYH7B, MYH8, MYH9, MYO1A, MYO1B, MYO1C, MYO1D, MYO1E, MYO1F, MYO1G, MYO1H, MYO3A, MYO3B, MYO5A, MYO5B, MYO5C, MYO7A, MYO7B, MYO9A, MYO9B, MYO15A, MYO15B, MYO18A, MYO18B, MYL1, MYL3, MYL4, MYL6, MYL6B, MYL10, MYL12A, MYL12B, MYL2, MYL5, MYL7, MYL9, MYL11
